Target: DHRS4L2
Organism: Homo sapiens
Identifier: Q6PKH6
Protein name: Dehydrogenase/reductase SDR family member 4-like 2

Regulation collected from pathway and interaction resources:
1. AR (Androgen receptor) regulates transcription of DHRS4L2 [HTRIdb; PMID 20610535]

Intercellular roles and location: ecm, intracellular, secreted